Ortholog: integrator complex subunit 6-like
KEGG ortholog K13180
Symbol: INTS6L, DDX26B

## Functional classification
KEGG Orthology (KO) > Brite Hierarchies > Protein families: genetic information processing > Spliceosome
Spliceosome > Other splicing related proteins > Proteins involved in snRNP biogenesis > Other proteins involved in snRNP biogenesis

## Genes in model organisms
Homo sapiens (human): INTS6L
Mus musculus (house mouse): Ints6l
Rattus norvegicus (rat): Ints6l

## References
Chen YI et al. Proteomic analysis of in vivo-assembled pre-mRNA splicing complexes expands the catalog of participating factors. Nucleic Acids Res 35:3928-44 (2007) PMID:17537823
